EC 3.4.21.95: Snake venom factor V activator (BRENDA)
Reaction: Fully activates human clotting factor V by a single cleavage at the Trp-Tyr-Leu-Arg1545!Ser-Asn-Asn-Gly bond. Cattle, but not rabbit, factor V is cleaved, and no other proteins of the clotting system are attacked. Esterase activity is observed on Bz-Arg-OEt and Tos-Arg-OMe, and amidase activity on Phe-pipecolyl-Arg-NHPhNO2
Class: Hydrolases > Acting on peptide bonds (peptidases) > Serine endopeptidases
Synonyms: Factor V-activating enzyme, RVV-V, Factor V activator, Factor V-activating proteinase alpha, Factor V-activating proteinase gamma, Snake venom factor V activator alpha, Snake venom factor V activator gamma, VLFVA, Human blood coagulation Factor V activating enzymes, FV activating enzymes, LVV-V, blood coagulation factor V-activating proteinase, Russell's viper venom factor V (FV) activator, RVV-Vgamma, VLCII, coagulant serine proteinase, VSPF5, Russell's viper venom factor V activator

Protein:
- Daboia lebetina, Daboia russelii, Daboia siamensis [Segers 2006, Nakayama 2011, Sukkapan 2011, Bhattacharjee 2013]
- Daboia lebetina turanica, LVV-V; Macrovipera lebetina [Segers 2007]
- Daboia ruscelli, RVV-V; Daboia russelii [Segers 2007]
- Levantine viper; Macrovipera lebetina [Siigur 1998, Siigur 2001]
- Russell's viper; Daboia russelii, Daboia siamensis [Tokunaga 1988, Nakayama 2009]
- Russell's viper; factor V activator is separated from factor X activator by gel filtration; Daboia russelii [Kisiel 1981]
- P18964, P18965 (P18965: isoform Factor V activator RVV-V gamma); Daboia siamensis [Yadav 2017]
- Q9PT41; Macrovipera lebetina [Amel 2015]
- Q9PT41 (turanica); Macrovipera lebetina [Siigur 2019]

Natural substrates and products:
- purified VLCII is able to clot human plasma; Macrovipera lebetina [Amel 2015]
- Clotting factor V + H2O -> ?; Daboia russelii [Kisiel 1981, Tokunaga 1988]
- factor V + H2O -> ?; Macrovipera lebetina [Siigur 2001]
- factor V + H2O -> ? (activation); Macrovipera lebetina [Siigur 2019]
- factor V + H2O -> ? (aside from factor V, no other protein substrate yet been identified); Macrovipera lebetina [Siigur 1998]
- factor V + H2O -> ? (specifically cleaves the site III (Arg1545-Ser1546) of the factor V); Daboia siamensis [Yadav 2017]

Substrates and products:
- VLCII is a thrombin-like serine protease able to hydrolyze Nalpha-CBZ L-arginine-4-nitroanilide hydrochloride. The enzyme shows high coagulant activity against human plasma and cleaves both Aalpha chain and Bbeta chain of bovine fibrinogen. The enzyme also exhibits esterase activity on BAEE substrate. The coagulant activity of venom or VLCII is evaluated using human-citrated platelet-poor plasma and human platelet-rich plasma; Macrovipera lebetina [Amel 2015]
- enzyme VLFVA hydrolyses several synthetic arginine ester substrates, such as benzoylarginine ethyl ester (BAEE), tosylarginine methyl ester (TAME) and amide substrates such as Pro-Phe-Arg-MCA; Macrovipera lebetina [Siigur 2019]
- hydrolyzes arginine esters, such as benzoyl-Arg ethyl ester and tosyl-Arg methyl ester; Daboia russelii [Kisiel 1981]
- hydrolyzes several synthetic arginine ester substrates; Macrovipera lebetina [Siigur 1998]
- Ac-SRDPDNIAAWYLRS + H2O -> ? (synthetic N-acetylated 14-amino acid peptide (FV-14)); Daboia russelii [Nakayama 2011]
- Benzoyl-L-Arg ethyl ester + H2O -> Benzoyl-L-Arg + ethanol; Daboia russelii [Kisiel 1981]
- Benzoylarginine ethyl ester + H2O -> ?; Macrovipera lebetina [Siigur 1998, Siigur 2019]
- Clotting factor V + H2O -> Clotting factor Va; Daboia russelii [Tokunaga 1988]
- Clotting factor V + H2O -> Clotting factor Va (clotting factor V of human and bovine origin, no other protein substrate, not rabbit clotting factor V; product: cleavage of a single peptide bond, Va is composed of a heavy chain of MW 230000 and a light chain of MW 80000); Daboia russelii [Kisiel 1981]
- clotting factor V + H2O -> clotting factor Va + ? (exosite-mediated interactions are responsible for the enzymes' specificity for the Arg1545 site. The enzyme activates clotting factor V by a fast cleavage after Arg1545, generating a clotting factor Va heavy chain of 290000 Da); Daboia lebetina [Segers 2006]
- clotting factor V + H2O -> clotting factor Va + ? (exosite-mediated interactions are responsible for the enzyme´s specificity for the Arg1545 site. The enzyme activates clotting factor V by a fast cleavage after Arg1545, generating a clotting factor Va heavy chain of 290000 Da); Daboia russelii [Segers 2006]
- factor V + H2O -> ?; Macrovipera lebetina [Siigur 1998]
- factor V + H2O -> ? (hydrolyzes human factor V peptide fragments, containing 7-9 amino acids, YLRSNNG, WYLRSNNG and AWYLRSNNG, cleaves Arg-Ser in these peptides); Macrovipera lebetina [Siigur 2001]
- factor V + H2O -> ? (specifically activates factor V by cleaving a single peptide bond between Arg1545 and Ser1546); Daboia siamensis [Nakayama 2009]
- factor V + H2O -> ? (specifically cleaves the site III (Arg1545-Ser1546) of the factor V. Binding kinetic study of RVV-V with two designed peptides corresponding to the regions from site I (Gln699ÐAsn713) and site II (1008LysÐPro1022), respectively, that include 15 amino acids); Daboia siamensis [Yadav 2017]
- Factor V + H2O -> Factor Va (cleavage of a single internal peptide bond, human and bovine factor V, not: rabbit factor V, human or bovine factor VIII, bovine fibrinogen, bovine prothrombin; product: composed of a heavy chain, MW 230000, and a light chain, MW 80000. The heavy chain and the light chain are noncovalently associated in solution); Daboia russelii [Kisiel 1981]
- fibrinogen Aalpha chain + H2O -> ?; Macrovipera lebetina [Amel 2015]
- fibrinogen Bbeta chain + H2O -> ?; Macrovipera lebetina [Amel 2015]
- human blood coagulation factor V + H2O -> activated human blood coagulation factor V (snake venom proteases activates FV by a single cleavage at Arg1545, various mutated variants of blood coagulation factor V are used, snake venom protease require the C-terminal region of the B-domain for efficient activation of FV, this acidic region is importance for the recognition of the Arg1545 cleavage site by the venom FV activators); Daboia russelii, Macrovipera lebetina [Segers 2007]
- L-Phe-pipecolyl-L-Arg 4-nitroanilide + H2O -> L-Phe-pipecolyl-L-Arg + 4-nitrolaniline; Daboia russelii [Kisiel 1981]
- Nalpha-CBZ L-arginine-4-nitroanilide + H2O -> Nalpha-CBZ L-arginine + 4-nitroaniline (thrombin-like activity); Macrovipera lebetina [Amel 2015]
- Pro-Phe-Arg-4-methylcoumarin 7-amide + H2O -> ?; Macrovipera lebetina [Siigur 1998]
- Pro-Phe-Arg-7-amido-4-methyl coumarin + H2O -> Pro-Phe-Arg + 7-amino-4-methyl coumarin; Macrovipera lebetina [Siigur 2019]
- Tosyl-L-Arg methyl ester + H2O -> Tosyl-L-Arg + methanol; Daboia russelii [Kisiel 1981]
- tosylarginine methyl ester + H2O -> ?; Macrovipera lebetina [Siigur 1998, Siigur 2019]

Metals and ions:
- Ca2+ (mediates the interaction of factor V to factor Va); Daboia russelii [Kisiel 1981]

Activators (+):
- heparin (at low concentrations, less than 5 units, binds heparin); Daboia russelii, Macrovipera lebetina [Segers 2007]

Inhibitors (-):
- no inhibition of the proteolytic activity of VLCII by EDTA and 1,10-phenanthroline, poor inhibition by EGTA. VLCII activity on platelet aggregation is tested after treatment with acetylsalicylic acid (aspirin) irreversible inhibitor of cyclooxygenase-1 (COX-1) and clopidogrel (plavix) antagonist of P2Y12 receptor; Macrovipera lebetina [Amel 2015]
- Acetylsalicylic acid (aspirin, reduces markedly platelet aggregating effect induced by VLCII, less effective compared to clopidogrel); Macrovipera lebetina [Amel 2015]
- ADP (reduces slightly platelet aggregating effect induced by VLCII); Macrovipera lebetina [Amel 2015]
- clopidogrel (P2Y12 adenosine diphosphate (ADP) receptor inhibitor, reduces markedly platelet aggregating effect induced by VLCII); Macrovipera lebetina [Amel 2015]
- D-Phe-Pro-Arg-chloromethylketone; Daboia siamensis [Nakayama 2009]
- diisopropyl fluorophosphate; Daboia russelii [Kisiel 1981]
- diisopropylfluorophosphate; Daboia russelii, Macrovipera lebetina [Kisiel 1981, Siigur 1998, Siigur 2019]
- heparin (at high concentrations, more than 100 units); Daboia russelii, Macrovipera lebetina [Segers 2007]
- pefabloc (4-(2-aminoethyl)-benzenesulfonyl fluoride); Daboia siamensis [Nakayama 2009]
- PMSF; Macrovipera lebetina [Siigur 2019]
- PMSF (82% inhibition); Macrovipera lebetina [Amel 2015]

Specific activity:
- 1.2 µmol/min/mg (benzoylarginine ethyl ester as substrate); Macrovipera lebetina [Siigur 1998]
- 4.9 µmol/min/mg (Pro-Phe-Arg-4-methylcoumarin 7-amide as substrate); Macrovipera lebetina [Siigur 1998]
- 678.16 µmol/min/mg (purified enzyme, pH 8.7, 37°C); Macrovipera lebetina [Amel 2015]

Function:
- evolution (the amino acid sequence of VLFVA shows significant homology with snake venom and mammalian serine proteinases. The other sequences (VLP2, VLP3 and VLP4) are homologous to VLFVA, but have two principal discrepancies in the translated protein sequence in comparison with snake venom serine protease structures: in the active site triad Ser195 is replaced by Asn195 and His57 by Arg57. Sequences of VLP3 and VLP4 represent combinations of VLFVA and VLP2 clones); Macrovipera lebetina [Siigur 2019]
- malfunction (clopidogrel P2Y12 adenosine diphosphate (ADP) receptor inhibitor reduces markedly the aggregating effect induced by VLCII indicating the involvement of ADP signaling pathway); Macrovipera lebetina [Amel 2015]
- metabolism (proteases of venoms from subspecies of Macrovipera lebetina affecting blood coagulation cascade, overview); Macrovipera lebetina [Siigur 2019]
- physiological function (binding kinetic study of RVV-V with two designed peptides corresponding to the regions from site I (Gln699-Asn713) and site II (1008Lys-Pro1022), respectively, of substrate blood coagulation factor V. Peptide II shows a lower binding affinity with KD of 2.775 mM while the Peptide I shows none. The peptide binding results in global conformational changes in the native fold of RVV-V, whereas the similar studies for thrombin fail to make major changes in the native fold); Daboia siamensis [Yadav 2017]
- physiological function (in addition to its proteolytic activity, enzyme VLCII presents coagulant activity on human plasma. The isolated VLCII displays proaggregating effect on human platelets in a concentration-dependent manner with an absence of lag time. Purified VLCII is able to clot human plasma); Macrovipera lebetina [Amel 2015]
- physiological function (small peptides derived from factor V activator destabilize the beta-amyloid aggregate. Factor V activator-mediated proteolysis is not involved. Peptide CTNIF and a mixture of six peptides are most potent in converting the aggregates to the monomeric state and thus, preventing cytotoxicity in SH-SY5Y human neuroblastoma cells); Daboia russelii [Bhattacharjee 2013]
- physiological function (the enzyme VLFVA has the ability to activate factor V); Macrovipera lebetina [Siigur 2019]

Localisation:
- extracellular; Macrovipera lebetina [Amel 2015, Siigur 2019]
- soluble; Daboia russelii [Kisiel 1981]

Source tissue:
- venom; Daboia russelii, Daboia lebetina, Daboia siamensis, Macrovipera lebetina [Kisiel 1981, Segers 2006, Nakayama 2009, Bhattacharjee 2013, Amel 2015]
- venom (lyophilized); Daboia russelii [Kisiel 1981, Tokunaga 1988]
- venom (toxin profile, overview); Macrovipera lebetina [Siigur 2019]

Post-translational modification:
- glycoprotein; Macrovipera lebetina [Siigur 1998]
- glycoprotein (6% carbohydrate); Daboia russelii [Kisiel 1981]
- glycoprotein (single oligosaccharide chain at Asn229, 1 mol fucose, 1 mol mannose, 1 mol N-acetylneuramic acid, 2 mol galactose, 3 mol N-acetylglucosamine per mol of enzyme); Daboia russelii [Tokunaga 1988]
- proteolytic modification (pre-pro peptide indicates that RVV-V is expressed and secreted to the venom glands as a zymogen); Daboia siamensis [Sukkapan 2011]

Subunits:
- x * 26182, enzyme RVV-Valpha, x * 26172, enzyme RVV-Vgamma, six disulfide bridges, of which Cys74-Cys234 is unique to snake venom serine proteases, amino acid sequence; Daboia russelii [Tokunaga 1988]
- x * 27200 sedimentation equilibrium centrifugation, denaturing conditions, x * 28000, SDS-PAGE, non-reducing conditions, X * 29000, SDS-PAGE, reducing conditions; Daboia russelii [Kisiel 1981]
- x * 28400, SDS-PAGE; Macrovipera lebetina [Siigur 2019]
- x * 60000, SDS-PAGE; Macrovipera lebetina [Amel 2015]
- monomer (1 * 27200, Vipera russelli, sedimentation equilibrium under denaturing conditions); Daboia russelii [Kisiel 1981]
- monomer (1 * 30000, SDS-PAGE); Macrovipera lebetina [Siigur 1998, Siigur 2001]

Molecular weight:
- 26172 Da (x * 26182, enzyme RVV-Valpha, x * 26172, enzyme RVV-Vgamma, six disulfide bridges, of which Cys74-Cys234 is unique to snake venom serine proteases, amino acid sequence); Daboia russelii [Tokunaga 1988]
- 26182 Da (x * 26182, enzyme RVV-Valpha, x * 26172, enzyme RVV-Vgamma, six disulfide bridges, of which Cys74-Cys234 is unique to snake venom serine proteases, amino acid sequence); Daboia russelii [Tokunaga 1988]
- 27200 Da (1 * 27200, Vipera russelli, sedimentation equilibrium under denaturing conditions); Daboia russelii [Kisiel 1981]
- 27200 Da (x * 27200 sedimentation equilibrium centrifugation, denaturing conditions, x * 28000, SDS-PAGE, non-reducing conditions, X * 29000, SDS-PAGE, reducing conditions); Daboia russelii [Kisiel 1981]
- 28000 Da (x * 27200 sedimentation equilibrium centrifugation, denaturing conditions, x * 28000, SDS-PAGE, non-reducing conditions, X * 29000, SDS-PAGE, reducing conditions); Daboia russelii [Kisiel 1981]
- 28400 Da (gel filtration, MALDI-TOF mass spectrometry); Macrovipera lebetina [Siigur 1998, Siigur 2001]
- 29000 Da (SDS-PAGE); Daboia siamensis [Nakayama 2009]
- 29000 Da (x * 27200 sedimentation equilibrium centrifugation, denaturing conditions, x * 28000, SDS-PAGE, non-reducing conditions, X * 29000, SDS-PAGE, reducing conditions); Daboia russelii [Kisiel 1981]
- 30000 Da (1 * 30000, SDS-PAGE); Macrovipera lebetina [Siigur 1998, Siigur 2001]

pH optimum:
- 8.7 (assay at); Macrovipera lebetina [Amel 2015]

Temperature optimum:
- 37 °C (assay at); Macrovipera lebetina [Amel 2015]

pI:
- 9.3 (above); Macrovipera lebetina [Siigur 2019]
- 9.3 (analytical isoelectric focusing studies reveals a protein band near the cathode, pI higer than 9.3); Macrovipera lebetina [Siigur 1998]

Thermal stability:
- -70-50 °C; Daboia russelii [Kisiel 1981]
- 70 °C (thermostable, heating for 20 min does not alter the arginine esterase activity of the enzyme); Macrovipera lebetina [Siigur 1998]
- 85 °C (60 min, 50% loss of activity); Daboia russelii [Kisiel 1981]
- 85 °C (60 min, enzyme retains approximately 50% of its coagulant and esterase activity); Daboia russelii [Kisiel 1981]

Stability:
- stable to repeated freezing and thawing; Daboia russelii [Kisiel 1981]

Storage:
- -70°C to 50°C, procoagulant activity stable; Daboia russelii [Kisiel 1981]
- 4°C, 50 mM Tris-HCl, pH 7.5, 0.02% NaN3, protein concentration 0.5-1.5 mg/ml; Daboia russelii [Kisiel 1981]
- 4°C, 50 mM Tris-HCl, pH 7.5, containing 0.02% NaN3 at protein concentration of 0.2 mg/ml, procoagulant activity remains constant for several months; Daboia russelii [Kisiel 1981]

Crystal structure:
- in complex with Pefabloc or D-Phe-Pro-Arg-chloromethylketone, sitting drop vapor diffusion method, using 0.8% (w/v) tryptone, 0.04 M Na HEPES pH 7.0 and 9.6% (w/v) PEG 3350; Daboia siamensis [Nakayama 2009]
- the crystal structure of RVV-V in complex with the FV14 peptide (residues 1533-1546 of human FV) determined at 1.8 A resolution is shown. The structure reveals multiple interactions between RVV-V and the seven residues, Ile1539 (P7)-Arg1545 (P1), of the cleaved substrate. Comparison with substrate-free structures reveals conformational changes of the RVV-V loops upon substrate binding, suggesting that the multiple interactions are mediated by an induced-fit mechanism; Daboia russelii [Nakayama 2011]

Cloning:
- cloning from venom gland cDNA library, DNA and amino acid sequence determination and analysis; Macrovipera lebetina [Siigur 2019]

Purification:
- native enzyme from venom 150.7fold by gel filtration and anion exchange chromatography, enzyme preparation is followed by lyophilization and reversed-phase HPLC on C8 column, to apparent homogeneity; Macrovipera lebetina [Amel 2015]
- Resource S column chromatography and Sephacryl S-100 gel filtration; Daboia siamensis [Nakayama 2009]

Application:
- medicine (potential use of snake venom proteases as diagnostic and thrombolytic agents); Macrovipera lebetina [Siigur 2001]
- medicine (small peptides derived from factor V activator destabilize the beta-amyloid aggregate. Peptide CTNIF and a mixture of six peptides are most potent in converting the aggregates to the monomeric state and thus, preventing cytotoxicity in SH-SY5Y human neuroblastoma cells. Some of the peptides are stable in blood for 24 h); Daboia russelii [Bhattacharjee 2013]

Names used:
- blood coagulation factor V-activating proteinase; Daboia siamensis [Nakayama 2009]
- coagulant serine proteinase; Macrovipera lebetina [Amel 2015]
- Factor V activator; Daboia siamensis, Macrovipera lebetina [Sukkapan 2011, Siigur 2019]
- FV activating enzymes; Daboia russelii, Macrovipera lebetina [Segers 2007]
- Human blood coagulation Factor V activating enzymes; Daboia russelii, Macrovipera lebetina [Segers 2007]
- LVV-V; Macrovipera lebetina [Segers 2007]
- Russell's viper venom factor V (FV) activator; Daboia russelii [Nakayama 2011]
- Russell's viper venom factor V activator; Daboia siamensis [Yadav 2017]
- RVV-V; Daboia russelii, Daboia siamensis [Segers 2007, Nakayama 2009, Nakayama 2011, Yadav 2017]
- RVV-Vgamma (the deduced amino acid sequence of the mature RVV-V is 99% identical with the RVV-Vgamma since there is one amino acid substitution (H192K)); Daboia siamensis [Sukkapan 2011]
- VLCII; Macrovipera lebetina [Amel 2015]
- VLFVA; Macrovipera lebetina [Siigur 1998, Siigur 2001, Siigur 2019]
- VSPF5 (UniProt); Macrovipera lebetina [Amel 2015]

References:
[Kisiel 1981] Kisiel, W.; Canfield, W.M. Snake venom proteases that activate blood-coagulation factor V (1981), Methods Enzymol., 80, 275-285.
[Tokunaga 1988] Tokunaga, F.; Nagasawa, K.; Tamura, S.; Miyata, T.; Iwanaga, S.; Kisiel, W. The factor V-activating enzyme (RVV-V) from Russell's viper venom (1988), J. Biol. Chem., 263, 17471-17481.
[Siigur 1998] Siigur, E.; Samel, M.; Tonismaegi, K.; Subbi, J.; Reintamm, T.; Siigur, J. Isolation, properties and N-terminal amino acid sequence of a factor V activator from Vipera lebetina (levantine viper) snake venom (1998), Biochim. Biophys. Acta, 1429, 239-248.
[Siigur 2001] Siigur, J.; Aaspollu, A.; Tonismaegi, K.; Trummal, K.; Samel, M.; Vija, H.; Subbi, J.; Siigur, E. Proteases from Vipera lebetina Venom Affecting Coagulation and Fibrinolysis (2001), Haemostasis, 31, 123-132.
[Segers 2006] Segers, K.; Rosing, J.; Nicolaes, G.A. Structural models of the snake venom factor V activators from Daboia russelli and Daboia lebetina (2006), Proteins, 64, 968-984.
[Segers 2007] Segers, K.; Dahlbaeck, B.; Bock, P.E.; Tans, G.; Rosing, J.; Nicolaes, G.A. The role of thrombin exosites I and II in the activation of human coagulation factor V (2007), J. Biol. Chem., 282, 33915-33924.
[Nakayama 2009] Nakayama, D.; Ben Ammar, Y.; Takeda, S. Crystallization and preliminary X-ray crystallographic analysis of blood coagulation factor V-activating proteinase (RVV-V) from Russell’s viper venom (2009), Acta Crystallogr. Sect. F, 65, 1306-1308.
[Nakayama 2011] Nakayama, D.; Ben Ammar, Y.; Miyata, T.; Takeda, S. Structural basis of coagulation factor V recognition for cleavage by RVV-V (2011), FEBS Lett., 585, 3020-3025.
[Sukkapan 2011] Sukkapan, P.; Jia, Y.; Nuchprayoon, I.; Perez, J.C. Phylogenetic analysis of serine proteases from Russells viper (Daboia russelli siamensis) and Agkistrodon piscivorus leucostoma venom (2011), Toxicon, 58, 168-178.
[Bhattacharjee 2013] Bhattacharjee, P.; Bhattacharyya, D. Factor V activator from Daboia russelli russelli venom destabilizes beta-amyloid aggregate, the hallmark of Alzheimer disease (2013), J. Biol. Chem., 288, 30559-30570.
[Amel 2015] Amel, K.; Fatima, L. Purification and characterization of a new serine protease (VLCII) isolated from Vipera lebetina venom its role in hemostasis (2015), J. Biochem. Mol. Toxicol., 29, 388-397 .
[Yadav 2017] Yadav, P.K.; Antonyraj, C.B.; Basheer Ahamed, S.I.; Srinivas, S. Understanding Russells viper venom factor V activators substrate specificity by surface plasmon resonance and in-silico studies (2017), PLoS ONE, 12, e0181216 .
[Siigur 2019] Siigur, J.; Aaspollu, A.; Siigur, E. Biochemistry and pharmacology of proteins and peptides purified from the venoms of the snakes Macrovipera lebetina subspecies (2019), Toxicon, 158, 16-32 .